BAG3: innate immunity interactions
Curated in InnateDB. Organism: Homo sapiens.

BAG3 interacts with SQSTM1 (physical association). coimmunoprecipitation, fibroblast, lung, PMID 19931284; affinity chromatography technology, PMID 19229298; anti bait coimmunoprecipitation, PMID 19229298; affinity chromatography technology, PMID 23824909
Complex of 15 interactors (physical association). anti tag coimmunoprecipitation, epithelial cell, embryonic kidney cell line, PMID 21903422
Complex of 17 interactors (physical association). anti tag coimmunoprecipitation, epithelial cell, embryonic kidney cell line, PMID 21903422
HSPA4 interacts with BAG3 (physical association). coimmunoprecipitation, fibroblast, lung, PMID 19931284; affinity chromatography technology, PMID 12750378; affinity chromatography technology, PMID 20368414; affinity chromatography technology, PMID 19229298; affinity chromatography technology, PMID 23824909